Olfr1306 (MGI:MGI:3031140)
GO-CAM causal activity model. Organism: Mus musculus.

Annotated activities:
- Or4f14 acts causally upstream of or within sensory perception of smell [sequence alignment: PMID 14611657]
- Or4f14 acts causally upstream of or within G protein-coupled receptor signaling pathway [sequence alignment: PMID 14611657]
- Or4f14 has olfactory receptor activity [sequence alignment: PMID 14611657]
Other statements:
- Or4f14 (located in membrane) [sequence alignment: PMID 14611657]